Organism: Homo sapiens
Source: UniProt family, subfamily

Members (4):
1. KCNC1, KCNC2, KCNC3, KCNC4

Category: C (Shaw) (TC 1.A.1.2)